Regulon: RcnR regulon
Species: Escherichia coli K-12 MG1655
Database: RegulonDB 14.5
Description: The RcnR, resistance to cobalt and nickel regulator protein is an addition to the set of transcriptional metallo-regulator proteins of E. coli (some of the main ones are Fur, CueR, CusR, MntR, Zur, ZntR, and NikR) , that regulate the transcriptional expression of a recently described efflux protein, RcnA , to maintain nickel and cobalt homeostasis . The homeostasis of different metals in the cell is constantly monitored, and adequate pathways are activated or repressed to keep the metals within normal levels. Specifically, when nickel and cobalt exceed the normal levels, cell growth stops . Ni(II) and Co(II) binding results in the transcription of RcnAB in vivo, although it has been shown that RcnR binds a variety of metal ions in vitro .
Encoded by: rcnR
Also called: YohL; RcnR
Active forms: RcnR
Inactive forms: RcnR-Co2+, RcnR-Ni2+
Effectors that inactivate it: Co2+, Ni2+
Regulator type: transcription factor
Targets: 3 genes (0 activated, 3 repressed, 0 both)
Site symmetry: inverted-repeat
Sequences: binding site in capitals, flanks in lower case

Regulated transcription units and genes:
- rcnR (promoter rcnRp, sigma70): rcnR, DNA-binding transcriptional repressor RcnR
    repressor, site aatctgattcTACTCCCCCCCAGTAcctgatacta at 31.5 from the transcription start; strong evidence (binding of purified proteins; gene expression analysis; high-throughput dna affinity purification (dap) sequencing). PMID 16956381, 17120142, 19703465, 34824476, 21040754
    repressor, site cagtacctgaTACTACCCCCCAGTAgattaatagt at 51.5 from the transcription start; strong evidence (binding of purified proteins; gene expression analysis; high-throughput dna affinity purification (dap) sequencing). PMID 16956381, 17120142, 19703465, 34824476, 21040754
- rcnAB (promoter rcnAp, sigma70): rcnA, Ni2+/Co2+ exporter; rcnB, periplasmic protein involved in Ni/Co export
    repressor, site tagtatcaggTACTGGGGGGGAGTAgaatcagatt at 46.5 from the transcription start; strong evidence (binding of purified proteins; gene expression analysis; high-throughput dna affinity purification (dap) sequencing). PMID 16956381, 17120142, 19703465, 21040754, 34824476
    repressor, site actattaatcTACTGGGGGGTAGTAtcaggtactg at 26.5 from the transcription start; strong evidence (binding of purified proteins; gene expression analysis; high-throughput dna affinity purification (dap) sequencing). PMID 16956381, 17120142, 19703465, 21040754, 34824476
